TFB2M (Homo sapiens): relations recorded in Comparative Toxicogenomics Database
Pathway Commons computed the links between genes from records about chemicals. Many just mean that two genes share a chemical or a treatment in the cited papers.

TFB2M is affected by CGP 52608 [PMID 28238834]; Cinobufagin [PMID 35447139]; Delta(9)-tetrahydrocannabinol [PMID 29691375]; Selenium [PMID 19244175]; Vitamin E [PMID 19244175]; all-trans-retinoic acid [PMID 23724009, 33167477]; cadmium atom [PMID 35301059]; cisplatin [PMID 27392435]; copper(II) sulfate [PMID 19549813, 21595052]; dicrotophos [PMID 28302478]; doxorubicin [PMID 29803840]; ethyl methanesulfonate [PMID 23649840]; hexachlorocyclohexane [PMID 23777605]; hydrogen peroxide [PMID 20044591]; ivermectin [PMID 32959892]; lead(0) [PMID 19921347]; leflunomide [PMID 28988120, 29427785]; lipopolysaccharide [PMID 31059760]; paracetamol [PMID 22230336, 25704631, 29067470, 31059760]; perfluorooctanoic acid [PMID 26879310]; ribonucleotide; valproic acid [PMID 25979313].
TFB2M is in a complex with RORA.